Organism: Homo sapiens

Regulation collected from pathway and interaction resources:
Binding partners, no direction known: EIF3E [HPRD, SPIKE; PMID 12220626, 16189514]; NMI [HuRI, IntAct; PMID 25416956, 32296183]

Intercellular roles and location: intracellular

Target: COPS7B
Identifier: Q9H9Q2
Protein name: COP9 signalosome complex subunit 7b